MNXR175007: xenobiotic-transporting ATPase

Reaction: concanamycin A (MNXM1108262) [side 1] + H(+) (MNXM1) [side 2] + ADP (MNXM40333) [side 2] + phosphate (MNXM9) [side 2] = concanamycin A (MNXM1108262) [side 2] + ATP (MNXM3) [side 2] + H2O (WATER) [side 2]
Mass and charge balanced. Transport between compartments.
Compounds:
- concanamycin A (MNXM1108262; chebi:73167), C46H75NO14, charge 0, SMILES C/C=C/[C@H]1O[C@@](O)([C@@H](C)[C@H](O)[C@H](C)[C@H]2OC(=O)/C(OC)=C/C(C)=C/[C@@H](C)[C@@H](O)[C@@H](CC)[C@@H](O)[C@H](C)C/C(C)=C/C=C/[C@@H]2OC)C[C@@H](O[C@H]2C[C@@H](O)[C@H](OC(N)=O)[C@@H](C)O2)[C@@H]1C
- H(+) (MNXM1; mnx:PROTON), H, charge 1, SMILES [H+]
- ADP (MNXM40333; chebi:456216), C10H12N5O10P2, charge -3, SMILES NC1=NC=NC2=C1N=CN2[C@@H]1O[C@H](COP(=O)([O-])OP(=O)([O-])[O-])[C@@H](O)[C@H]1O
- phosphate (MNXM9; chebi:43474), HO4P, charge -2, SMILES [H]OP(=O)([O-])[O-]
- ATP (MNXM3; chebi:30616), C10H12N5O13P3, charge -4, SMILES NC1=NC=NC2=C1N=CN2[C@@H]1O[C@H](COP(=O)([O-])OP(=O)([O-])OP(=O)([O-])[O-])[C@@H](O)[C@H]1O
- H2O (WATER; mnx:WATER), H2O, charge 0, SMILES [H]O[H]
EC numbers: 3.6.3.44 (Transferred entry: 7.6.2.2)

The same reaction in each source database:
- ModelSEED rxn18704 (xenobiotic-transporting ATPase; 3.6.3.44-RXN.ce.metaexp.CPD-10323_CPD-10323; ATP phosphohydrolase (steroid-exporting); ATP phosphohydrolase (xenobiotic-exporting); MDR protein; P-glycoprotein; PDR protein; multidrug-resistance protein; pleiotropic-drug-resistance protein; steroid-transporting ATPase): H2O [inside] + ATP [inside] + Concanamycin A [inside] = ADP [inside] + Phosphate [inside] + H+ [inside] + Concanamycin A [outside]
